Pathway figure: Specific ginsenoside components inhibit ferroptosis in damaged tissues and organs by regulating multiple signaling pathways
Paper: Ginsenoside-Mediated Ferroptosis Regulation: Bidirectional Effects and Therapeutic Potential in Diseases. Yuanyuan Wang, et al. Int J Mol Sci. 2026 Apr;27(7). PMC13073028, F4
Text mining of the figure suggests these Homo sapiens genes: COPD, SP1, AIM2, KEAP1, SLC7A11, GPX4, ATF4, DHODH, CGAS

Caption: Mechanism by which specific ginsenoside components inhibit ferroptosis in damaged tissues and organs by regulating multiple signaling pathways. HAPE: High-altitude pulmonary edema. NDDs: neurodegenerative diseases. UC: ulcerative colitis. COPD: chronic inflammatory neurodegenerative disease. HIBD: hypoxic–ischemic brain injury. SAH: subarachnoid hemorrhage. ALI: acute liver injury. SI-MD: sepsis-induced myocardial dysfunction. SI-AKI: sepsis-induced kidney injury. MI/R: myocardial ischemia/reperfusion. GRg3: ginsenoside Rg3. GRg1: ginsenoside Rg1. GRh2: ginsenoside Rh2. GRb1: ginsenoside Rb1. GRd: ginsenoside Rd. GRg5: ginsenoside Rg5. GRe: ginsenoside Re. PI3K: phosphatidylinositol 3-kinase. Keap1: Kelch-like ECH-associated protein 1. NRF2: nuclear factor erythroid 2-related factor 2. GPX4: glutathione peroxidase 4. miR-144-3p: mi-croRNA-144-3p. SLC7A11: solute family 7 member 11. FSPI: ferroptosis suppressor protein 1. CoQ10: coenzymeQ10. CoQ10H2: Coenzyme Q10 dihydroquinone. AKT: protein kinase B. FAK: focal adhesion kinase. FOXO3A: Forkhead Box O3A. p62/SQSTM1: sequestosome 1. cGAS: cyclic GMP-AMP Synthase. STING: Stimulator of Interferon Genes. DHODH: dihydroorotate dehydrogenase. PERK: protein kinase R-like endoplasmic reticulum kinase. ATF4: activating transcription factor 4. SP1: specificity protein 1. miR-125a-5p: microRNA-125a-5p
